Grin2a (MGI:MGI:95820)
Organism: Mus musculus
Type: Gene Ontology causal activity model

Annotated activities:
- Grin2a has NMDA glutamate receptor activity; occurs in cerebellum internal granule cell layer; occurs in granule cell [mutant phenotype: PMID 8699248]
- Grin2a has NMDA glutamate receptor activity [mutant phenotype: PMID 7816096]
- Grin2a has calcium channel activity [mutant phenotype: PMID 11160454]
- Grin2a acts causally upstream of or within excitatory postsynaptic potential [mutant phenotype: PMID 14645471]
- Grin2a acts causally upstream of or within sleep [mutant phenotype: PMID 12754515]
- Grin2a acts causally upstream of or within directional locomotion [genetic interaction: PMID 8987814]
- Grin2a acts causally upstream of or within calcium ion transport [genetic interaction: PMID 1374164]
- Grin2a acts causally upstream of or within visual learning [mutant phenotype: PMID 7816096]
- Grin2a acts causally upstream of or within locomotion [mutant phenotype: PMID 14750973]
- Grin2a acts causally upstream of or within regulation of membrane potential [mutant phenotype: PMID 9712642]
- Grin2a acts causally upstream of or within regulation of postsynaptic membrane potential [mutant phenotype: PMID 16157280]
- Grin2a acts causally upstream of or within chemical synaptic transmission (occurs in hippocampus CA3) [mutant phenotype: PMID 9147327]
- Grin2a acts causally upstream of or within learning or memory [mutant phenotype: PMID 16045501]
- Grin2a acts causally upstream of or within protein localization to postsynaptic membrane (input Grin1) [mutant phenotype: PMID 15317856]
- Grin2a acts causally upstream of or within learning [mutant phenotype: PMID 9427357]
- Grin2a acts causally upstream of or within memory [mutant phenotype: PMID 9458051]
- Grin2a acts causally upstream of or within dopamine metabolic process [mutant phenotype: PMID 11160454]
- Grin2a acts causally upstream of or within not startle response [mutant phenotype: PMID 9718984]
- Grin2a acts causally upstream of or within startle response [mutant phenotype: PMID 11488959]
- Grin2a acts causally upstream of or within positive regulation of apoptotic process [genetic interaction: PMID 17803966]
- Grin2a acts causally upstream of or within response to ethanol [mutant phenotype: PMID 11530236]
- Grin2a acts causally upstream of or within neurogenesis [mutant phenotype: PMID 12941447]
- Grin2a acts causally upstream of or within response to amphetamine [mutant phenotype: PMID 15731593]
- Grin2a acts causally upstream of or within not detection of mechanical stimulus involved in sensory perception of pain [mutant phenotype: PMID 16190898]
- Grin2a acts causally upstream of or within sensory perception of pain [mutant phenotype: PMID 10694228]
- Grin2a acts causally upstream of or within response to xenobiotic stimulus [mutant phenotype: PMID 14750973]
- Grin2a acts causally upstream of or within negative regulation of protein catabolic process [genetic interaction: PMID 15317856]
- Grin2a acts causally upstream of or within excitatory postsynaptic potential (occurs in cerebellum internal granule cell layer; occurs in granule cell) [mutant phenotype: PMID 8699248]
- Grin2a acts causally upstream of or within excitatory postsynaptic potential (occurs in hippocampus CA3; occurs in pyramidal neuron) [mutant phenotype: PMID 9147327]
- Grin2a acts causally upstream of or within response to wounding [mutant phenotype: PMID 9822733]
- Grin2a acts causally upstream of or within long-term synaptic potentiation [genetic interaction: PMID 20661302]
- Grin2a acts causally upstream of or within serotonin metabolic process [mutant phenotype: PMID 11160454]
- Grin2a has monoatomic cation channel activity [mutant phenotype: PMID 9427357]
- Grin2a has protein binding; input Ptpn4; occurs in hippocampus [physical interaction: PMID 33158444]
- Grin2a has protein binding [physical interaction: PMID 18945678]
- Grin2a has protein binding; input Grin1 [physical interaction: PMID 9003035]
- Grin2a has protein binding; input Myl7 [physical interaction: PMID 15663482]
- Grin2a has protein binding; input Patj [physical interaction: PMID 9647694]
Other statements:
- Grin2a (contributes to NMDA glutamate receptor activity) [genetic interaction: PMID 1374164]
- Grin2a (contributes to calcium channel activity) [genetic interaction: PMID 1374164]
- Grin2a (located in cell surface (part of neuron; part of hippocampus)) [direct assay: PMID 25709106]
- Grin2a (located in dendritic spine) [sequence orthology: PMID 16221859]
- Grin2a (located in endoplasmic reticulum (part of cerebellum)) [direct assay: PMID 16814779]
- Grin2a (located in membrane) [direct assay: PMID 9003035]
- Grin2a (located in postsynapse (part of hippocampus)) [direct assay: PMID 33158444]
- Grin2a (located in postsynaptic density) [direct assay: PMID 17114649]
- Grin2a (located in postsynaptic membrane) [direct assay: PMID 12103442]
- Grin2a (located in synapse (part of hippocampus)) [direct assay: PMID 33158444]
- Grin2a (located in synapse) [direct assay: PMID 14645471]
- Grin2a (located in synaptic vesicle (part of corpus striatum)) [direct assay: PMID 20418887]
- Grin2a (part of NMDA selective glutamate receptor complex) [physical interaction: PMID 7929101]